tubulin-specific chaperone cofactor E-like protein
KEGG ortholog K22449
Symbol: TBCEL

[Functional classification]
* KEGG Orthology (KO) > Brite Hierarchies > Protein families: signaling and cellular processes > Cytoskeleton proteins
* Cytoskeleton proteins > Eukaryotic cytoskeleton proteins > Microtubules > Tubulin-binding proteins > Others

[Genes in model organisms]
* Homo sapiens (human): TBCEL
* Mus musculus (house mouse): Tbcel
* Drosophila melanogaster (fruit fly): mlt
* Caenorhabditis elegans (nematode): coel-1
* Rattus norvegicus (rat): Tbcel
* Danio rerio (zebrafish): tbcelb, tbcela

[References]
* Bartolini F et al. Identification of a novel tubulin-destabilizing protein related to the chaperone cofactor E. J Cell Sci 118:1197-207 (2005) PMID:15728251
